Category: Iron storage
Organism: Homo sapiens
Source: UniProt keyword, keyword

Members (6):
- FTH1, FTH1P19, FTHL17, FTL, FTMT, FXN